MNXR122119: RXN-8056.c

Reaction: (11R)-dihydroartemisinate (MNXM11368) + O2 (MNXM735438) = dihydroartemisinic acid hydroperoxide (MNXM11369)
Mass and charge balanced.

The same reaction in each source database:
- MetaCyc RXN-8056: dihydroartemisinate + dioxygen => dihydroartemisinic acid hydroperoxide
- ModelSEED rxn24585 (RXN-8056.c): O2 + dihydroarteannuic acid = dihydroartemisinic acid hydroperoxide
